Organism: Heliobacterium modesticaldum (strain ATCC 51547 / Ice1)

Member: Formate--tetrahydrofolate ligase, gene fhs (Helmi_12550), UniProt B0TBP1, EC 6.3.4.3
  (6S)-5,6,7,8-tetrahydrofolate + formate + ATP = (6R)-10-formyltetrahydrofolate + ADP + phosphate [RHEA:20221]
  Evidence for the pathway: by sequence model
Member: Bifunctional protein FolD, gene folD (Helmi_18210), UniProt B0TFC9, EC 1.5.1.5, 3.5.4.9
  (6R)-5,10-methylene-5,6,7,8-tetrahydrofolate + NADP(+) = (6R)-5,10-methenyltetrahydrofolate + NADPH [RHEA:22812]
  (6R)-5,10-methenyltetrahydrofolate + H2O = (6R)-10-formyltetrahydrofolate + H(+) [RHEA:23700]
  Evidence for the pathway: by sequence model
Member: Serine hydroxymethyltransferase, gene glyA (Helmi_08590), UniProt B0TI64, EC 2.1.2.1
  (6R)-5,10-methylene-5,6,7,8-tetrahydrofolate + glycine + H2O = (6S)-5,6,7,8-tetrahydrofolate + L-serine [RHEA:15481]
  Cofactors: pyridoxal 5'-phosphate
  Location: Cytoplasm
  Evidence for the pathway: by sequence model

Pathway: tetrahydrofolate interconversion (one-carbon metabolism) in Heliobacterium modesticaldum (strain ATCC 51547 / Ice1).
